Reaction: octadecanoyl-CoA (MNXM1104352) + sphinganine (MNXM733692) = H(+) (MNXM1) + N-(octadecanoyl)-sphinganine (MNXM46084) + CoA (MNXM727276)
Mass and charge balanced.
Compounds:
- octadecanoyl-CoA (MNXM1104352; chebi:57394), C39H66N7O17P3S, charge -4, SMILES CCCCCCCCCCCCCCCCCC(=O)SCCNC(=O)CCNC(=O)[C@H](O)C(C)(C)COP(=O)([O-])OP(=O)([O-])OC[C@H]1O[C@@H](N2C=NC3=C2N=CN=C3N)[C@H](O)[C@@H]1OP(=O)([O-])[O-]
- sphinganine (MNXM733692; chebi:57817), C18H40NO2, charge 1, SMILES CCCCCCCCCCCCCCC[C@@H](O)[C@@H]([NH3+])CO
- H(+) (MNXM1; mnx:PROTON), H, charge 1, SMILES [H+]
- N-(octadecanoyl)-sphinganine (MNXM46084; chebi:67033), C36H73NO3, charge 0, SMILES CCCCCCCCCCCCCCCCCC(=O)N[C@@H](CO)[C@H](O)CCCCCCCCCCCCCCC
- CoA (MNXM727276; chebi:57287), C21H32N7O16P3S, charge -4, SMILES CC(C)(COP(=O)([O-])OP(=O)([O-])OC[C@H]1O[C@@H](N2C=NC3=C2N=CN=C3N)[C@H](O)[C@@H]1OP(=O)([O-])[O-])[C@@H](O)C(=O)NCCC(=O)NCCS

The same reaction in each source database:
- MetaCyc: stearoyl-CoA + sphinganine => N-(stearoyl)-sphinganine + coenzyme A + H+
- Rhea: sphinganine + octadecanoyl-CoA = N-(octadecanoyl)-sphinganine + CoA + H(+)

Names: sphingoid base N-stearoyltransferase
EC numbers: 2.3.1.299 (sphingoid base N-stearoyltransferase); 2.3.1.M71
Source identifiers: MetaCyc RXN-20366, Rhea 36547
MetaNetX MNXR167179
